# Metrifonate
KEGG compound C07971
Also called: Trichlorfon

Properties:
- Formula: C4H8Cl3O4P
- Exact mass: 255.9226
- Mol weight: 257.43

Classification:
- Pesticides > Pesticides > Insecticides > Organophosphorus insecticides

Comment:
- Same as: D00805

Cross-references:
- CAS: 52-68-6
- PubChem: 10172
- ChEBI: 6908
- NIKKAJI: J2.309D
